Causal activity model. Organism: Homo sapiens.

1. trace-amine receptor activity, enabled by TAAR9 [sequence similarity: GO_REF:0000024]
   input: GNAL [GO_REF:0000024]
   occurs in: plasma membrane (part of olfactory epithelium) [GO_REF:0000024]
   part of: adenylate cyclase-activating G protein-coupled receptor signaling pathway (part of sensory perception of smell) [GO_REF:0000024]
   small-molecule activator (+): 2-phenylethanaminium
   directly positively regulates (+) step 2 (GNAL G protein activity)

2. G protein activity, enabled by GNAL [sequence similarity: GO_REF:0000024]
   occurs in: cytoplasmic side of plasma membrane (part of olfactory epithelium) [GO_REF:0000024]
   part of: adenylate cyclase-activating G protein-coupled receptor signaling pathway (part of sensory perception of smell) [GO_REF:0000024]
   directly positively regulates (+) step 3 (ADCY3 adenylate cyclase activity) [sequence similarity: GO_REF:0000024]

3. adenylate cyclase activity, enabled by ADCY3 [sequence similarity: GO_REF:0000024]
   occurs in: plasma membrane (part of olfactory epithelium) [GO_REF:0000024]
   output: 3',5'-cyclic AMP [GO_REF:0000024]
   part of: adenylate cyclase-activating G protein-coupled receptor signaling pathway (part of sensory perception of smell) [GO_REF:0000024]

Gene products: ADCY3, GNAL, TAAR9

Model: TAAR9-mediated olfactory signaling via G-alpha-olf ("olfactory", activating adenylate cyclase) following activation by beta-phenylethylamine (Human).